Data on one enzyme class from the literature (BRENDA) (part 2 of 2)
Natural substrates and products in Pyrococcus furiosus: its physiological role is proposed as the oxidation of glyceraldehyde to glycerate in a unique, partially nonphosphorylated glycolytic pathway that generates acetyl-CoA from glucose without participation of nicotinamide nucleotides [Mukund 1991]
Substrates and products in Pyrococcus furiosus: Acetaldehyde + methyl viologen -> acetate + reduced methyl viologen [Mukund 1991]; Butanal + methyl viologen -> Butanoate + reduced methyl viologen [Mukund 1991]; Crotonaldehyde + methyl viologen -> Crotonate + reduced methyl viologen [Mukund 1991]; Glyceraldehyde + methyl viologen -> Glycerate + reduced methyl viologen [Mukund 1991]; Methanal + methyl viologen -> Formate + reduced carbamoyl methyl viologen [Mukund 1991]
Metals and ions in Pyrococcus furiosus: Iron (contains 7 gatom of Fe per mol of enzyme) [Mukund 1991]; Tungsten (contains 1 gatom of tungsten per mol of enzyme) [Mukund 1991]
Inhibitors (-) in Pyrococcus furiosus: crotonaldehyde (above 0.2 mM) [Mukund 1991]
KM in Pyrococcus furiosus: 0.04 mM for crotonaldehyde [Mukund 1991]
Specific activity in Pyrococcus furiosus: 53.6 µmol/min/mg [Mukund 1991]
pH optimum in Pyrococcus furiosus: 11 (activity increases up to pH 11) [Mukund 1991]
Temperature optimum in Pyrococcus furiosus: 90 °C (above) [Mukund 1991]
Oxidation stability in Pyrococcus furiosus: 90% loss of activity after 10 min exposure to air [Mukund 1991]
Natural substrates and products in Thermococcus sp. ES-1: the enzyme possibly functions to oxidize aldehydes generated during amino acid catabolism, it is also possible that the enzyme generates aldehydes from organic acids produced by fermentation [Heider 1995]
Substrates and products in Thermococcus sp. ES-1: Acetaldehyde + benzyl viologen -> acetate + reduced benzyl viologen (r) [Heider 1995]; Benzaldehyde + benzyl viologen -> Benzoate + reduced benzyl viologen [Heider 1995]; Isovaleraldehyde + benzyl viologen -> Isovalerate + reduced benzyl viologen [Heider 1995]; Phenylacetaldehyde + benzyl viologen -> Phenylacetate + reduced benzyl viologen [Heider 1995]
Substrates and products in Megalodesulfovibrio gigas NCIMB 9332: Acetaldehyde + 2,6-dichlorophenol-indophenol -> acetate + reduced 2,6-dichlorophenol-indophenol (at 1.3% of the activity relative to benzyl viologen) [Hensgens 1995]; Acetaldehyde + 3-(4',5'-dimethylthiazol-2-yl)-2,4-diphenyltetrazolium bromide -> acetate + reduced 3-(4',5'-dimethylthiazol-2-yl)-2,4-diphenyltetrazolium bromide (at 5% of the activity relative to benzyl viologen) [Hensgens 1995]; Acetaldehyde + benzyl viologen -> acetate + reduced benzyl viologen [Hensgens 1995]; Acetaldehyde + methyl viologen -> acetate + reduced methyl viologen (at 19% of the activity relative to benzyl viologen) [Hensgens 1995]; Benzaldehyde + benzyl viologen -> Benzoate + reduced benzyl viologen (at 93% of the activity relative to acetaldehyde) [Hensgens 1995]

Natural substrates and products in Thermococcus sp. ES1: the enzyme possibly functions to oxidize aldehydes generated during amino acid catabolism, it is also possible that the enzyme generates aldehydes from organic acids produced by fermentation [Heider 1995]
Substrates and products in Thermococcus sp. ES1: Acetaldehyde + benzyl viologen -> acetate + reduced benzyl viologen (r) [Heider 1995]; Benzaldehyde + benzyl viologen -> Benzoate + reduced benzyl viologen [Heider 1995]; Isovaleraldehyde + benzyl viologen -> Isovalerate + reduced benzyl viologen [Heider 1995]; Phenylacetaldehyde + benzyl viologen -> Phenylacetate + reduced benzyl viologen [Heider 1995]

Organism in Clostridium aceticum / Eubacterium limosum: no activity in [White 1992]

Enzyme: EC 1.2.99.6: carboxylate reductase.
Protein in Pyrococcus furiosus: studied in [Mukund 1991]
Protein in Thermococcus sp. ES-1: studied in [Heider 1995]
Protein in Megalodesulfovibrio gigas NCIMB 9332: studied in [Hensgens 1995]

References:
[Heider 1995] Heider, J.; Ma, K.; Adams, M.W.W. Purification, characterization, and metabolic function of tungsten-containing aldehyde ferredoxin oxidoreductase from the hyperthermophilic and proteolytic archaeon Thermococcus strain ES-1 (1995), J. Bacteriol., 177, 4757-4764.
[Hensgens 1995] Hensgens, C.M.H.; Hagen, W.R.; Hansen, T.A. Purification and characterization of a benzylviologen-linked tungsten-containing aldehyde oxidoreductase from Desulfovibrio gigas (1995), J. Bacteriol., 177, 6195-6200.
[Mukund 1991] Mukund, S.; Adams, M.W.W. The novel tungsten-iron-sulfur protein of the hyperthermophilic archaebacterium, Pyrococcus furiosus, is an aldehyde ferredoxin oxidoreductase. Evidence for its participation in a unique glycolytic pathway (1991), J. Biol. Chem., 266, 14208-14216.
[White 1992] White, H.; Simon, H. The role of tungstate and/or molybdate in the formation of aldehyde oxidoreductase in Clostridium thermoaceticum and other acetogens, immunological distances of such enzymes (1992), Arch. Microbiol., 158, 81-84.